KLK2 (kallikrein-related peptidase 2)
Signalling relations curated in SPIKE. Organism: Homo sapiens.

- Member of: Kallikreins (family)
- Upstream: AR activates (+) KLK2 by transcription regulation [Young 1992, PMID 1370633]
- Interacts with: SERPINA3 (IP) [PMID 16189514]; SERPINB6 (IP) [PMID 16189514]; SERPINA4 (IP) [PMID 16189514]; SERPINA5 (IP) [PMID 16189514]